Network: ALG8 deficiency in N-glycan precursor biosynthesis
KEGG network element N00657, Homo sapiens
Type: Variant

[Definition]
G00007+Glc-P-Dol -- ALG6 >> ALG8*

[Steps]
Step 1: G00007+Glc-P-Dol ((GlcNAc)2 (Man)9 (PP-Dol)1+Dolichyl beta-D-glucosyl phosphate) is processed by ALG6.
Step 2: The mutant ALG8* fails to act on the product of ALG6.

[Variants]
79053v1  ALG8 deficiency

[Metabolites]
G00007
Dolichyl beta-D-glucosyl phosphate (C01246)

[Genes]
ALG6; ALG6, alpha-1,3-glucosyltransferase (GeneID 29929)
ALG8; ALG8, alpha-1,3-glucosyltransferase (GeneID 79053)

[Network maps]
N-Glycan biosynthesis (nt06015)

[Pathways]
N-Glycan biosynthesis (hsa00510)

[Diseases]
Congenital disorders of glycosylation type I (H00118)

[References]
Chantret I et al. A deficiency in dolichyl-P-glucose:Glc1Man9GlcNAc2-PP-dolichyl alpha3-glucosyltransferase defines a new subtype of congenital disorders of glycosylation. J Biol Chem 278:9962-71 (2003) doi:10.1074/jbc.M211950200
